Revisiting osteoarthritis pathogenesis through the lens of cGAS-STING: Mitochondrial damage, pyroptosis, and inflammatory cascades
Revisiting osteoarthritis pathogenesis through the lens of cGAS-STING: Mitochondrial damage, pyroptosis, and inflammatory cascades. Kangyi Hu, et al. J Orthop Translat. 2026 Jan;56(NA). PMC12988517, F1

The cGAS-STING signaling pathway (Exogenous dsDNA derived from cell debris, invading viruses, bacteria or EVs can translocate across the plasma membrane, whereas endogenous DNA is released into the cytosol from damaged mtDNA or ruptured micronuclei generated during genomic instability. All cytosolic DNA species are sensed by cGAS, which converts ATP and GTP into the second messenger cGAMP. cGAMP binds to the ER resident adaptor STING, triggering its packaging into COPII vesicles and trafficking through the、ERGIC to the Golgi apparatus. At the Golgi, STING assembles a signalling platform that recruits TBK1 and the IKK complex. TBK1 phosphorylates IRF3, promoting its dimerization and nuclear translocation to drive IFN-I gene expression, while IKK phosphorylates IκBα, liberating NF-κB to enter the nucleus and induce inflammatory cytokines. Collectively, these events couple diverse intracellular and extracellular DNA insults to robust innate-immune and inflammatory responses.). Created in Biorender. Agreement number: KO28TUM996

Automatic matches of the figure's words to Homo sapiens gene names (unchecked): CGAS, IRF3, TBK1
